Automatic matches of the figure's words to Homo sapiens gene names (unchecked): ZNRF3, ADAM10, RNF4, RP6, LGR5, ATOH1, APC

Caption: Signaling pathways important for stem/progenitor cells regulation. (A) Notch signaling pathway. Cell-cell interaction is required for lateral inhibition. The sending cell produces Delta which binds and activates Notch in the adjacent cell. Matrix metalloproteinases (MMPs) such as Adam10 and Adam17 proteolytically cleave Notch extracellular domain while gamma secretase cleaves intracellular domain, leading to transcriptional activation of Notch target genes which feedback to inhibit Notch in the sending cell. (B) Wnt signaling pathway. In the absence of ligand (left), β-catenin is inhibited by the destruction complex. Binding of Wnt ligand to receptors frees β-catenin which displaces the transcriptional repressor Groucho. Together with the T cell factor (TCF) transcription factor, β-catenin activates Wnt target genes including some of its own receptors. Of note, R-spondin can potentiate Wnt signaling through inhibiting ZNRF3/RNF43 which normally inhibits the Wnt transmembrane receptor Frizzled. DKK, Dickkopf.
Paper: Stem Cells in the Intestine: Possible Roles in Pathogenesis of Irritable Bowel Syndrome. Sutheera Ratanasirintrawoot, et al. J Neurogastroenterol Motil. 2016 Jul;22(3):367-382. PMC4930294, Figure 2
Pathway figure: Signaling pathways important for stem/progenitor cells regulation
